Target: RAB5B
Organism: Homo sapiens
Identifier: P61020
Protein name: Ras-related protein Rab-5B

Regulation collected from pathway and interaction resources:
1. LRRK2 (Leucine-rich repeat serine/threonine-protein kinase 2) activates RAB5B [HINT, IntAct, Lit-BM-17, PhosphoSite, REACH, RLIMS-P, SIGNOR, Sparser, iPTMnet; PMID 18445495, 25605758, 27314038, 26355680, 27903237, 29439717]
2. CDK1 (Cyclin-dependent kinase 1) acts on RAB5B [HPRD, PhosphoPoint, PhosphoSite, REACH, SIGNOR, Sparser, iPTMnet, phosphoELM; PMID 10403367, 25478908]
3. LYST (Lysosomal-trafficking regulator) inhibits RAB5B [SIGNOR; PMID 33725482]
4. Signalling regulators without a cited paper, each activates RAB5B: PTK2B [Wang]; RABEP1+RABGEF1 [KEGG-MEDICUS]; RPS6KB1 [PhosphoNetworks, Wang]
5. hsa-miR-22-3p targets the mRNA of RAB5B [miRTarBase; PMID 27569217]
6. Phosphorylation at Thr6 by LRRK2 [PhosphoSite, REACH, RLIMS-P, Sparser; PMID 25605758, 27903237, 29439717]
7. Phosphorylation at Ser123 by CDK1 [HPRD, KEA, PhosphoSite, REACH, SIGNOR, Sparser, phosphoELM; PMID 10403367, 25478908]
8. Binding partners, no direction known: EEA1 [HPRD, Lit-BM-17, Wang; PMID 10491193, 12493736]; RIN2 [HPRD, Lit-BM-17; PMID 11733506]; RIN3 [HPRD, Lit-BM-17; PMID 12972505]

Intercellular roles and location: intracellular, plasma membrane